A lipid-related gene of Danio rerio (LIPID MAPS Proteome Database).

Function: Accelerates the intermembrane transfer of various glycolipids. Catalyzes the transfer of various glycosphingolipids between membranes but does not catalyze the transfer of phospholipids. May be involved in the intracellular translocation of glucosylceramides (By similarity). {ECO:0000250}.
Similarity: Belongs to the GLTP family. {ECO:0000305}.
Subcellular Location: Cytoplasm {ECO:0000250}.
GO function: glycolipid binding (IEA); glycolipid transporter activity (IEA)
GO component: cytoplasm (IEA)
Domains: Glycolipid transfer protein domain

Together, these records describe gltpa, glycolipid transfer protein a (Danio rerio).